Caption: HSV latency drives a neuroimmune amplification cascade linking viral persistence to neuronal sensitization. This schematic illustrates the pathway by which latent herpes simplex virus (HSV) promotes sustained neuroimmune activation and neuronal sensitization. Panel 1 (pale lavender) depicts HSV latency within sensory neurons, characterized by episomal viral genomes, chromatin-mediated silencing of lytic genes, expression of latency-associated transcript (LAT), and non-cytolytic persistence that maintains tonic immune engagement. Panel 2 (soft violet to deep purple) highlights reactivation and neuroimmune amplification, including immune surveillance by CD8+ tissue-resident memory T cells (TRM), activation of pattern-recognition receptors (PRRs) such as Toll-like receptors, NF-κB–dependent signaling, and induction of inflammatory mediators including type I interferons, IL-6, TNF-α, PGE2, and CGRP, as well as glial priming and feed-forward interferon loops. Panel 3 (deep violet) depicts downstream neuronal outcomes, including ion channel modulation, increased excitability, central sensitization, and lowered nociceptive thresholds associated with chronic pain and migraine-like phenotypes. The progressive purple gradient (lavender to deep violet) reflects progression from viral latency to amplified neuroimmune signaling and neuronal dysfunction. Arrows indicate the direction of signaling and feed-forward amplification between neuronal, immune, and glial compartments. Upward (↑) arrows denote increases and decreases in expression or activity, respectively. Schematic generated from author-developed prompts using the FigureLabs AI platform (https://www.figurelabs.ai/, accessed on 21 March 2026) and curated by the author
Paper: Triple Latency as a Driver of Chronic Inflammation: An Integrative View of HSV, EBV, and CMV Persistence in Immunocompetent Hosts. Maria E. Ramos-Nino, et al. Clin Pract. 2026 Apr;16(4). PMC13115291, F1
Pathway figure: HSV latency drives a neuroimmune amplification cascade linking viral persistence to neuronal sensitization
